microRNA 433
KEGG ortholog K17135
Symbol: MIR433

[Functional classification]
KEGG Orthology (KO) > Brite Hierarchies > Protein families: signaling and cellular processes > Exosome
KEGG Orthology (KO) > Brite Hierarchies > RNA family > Non-coding RNAs
Exosome > Exosomal RNA > Exosomal RNA of saliva
Non-coding RNAs > Small non-coding RNA > Micro RNA

[Genes in model organisms]
Homo sapiens (human): MIR433
Mus musculus (house mouse): Mir433
Rattus norvegicus (rat): Mir433

[References]
Lin X et al. miR-433 is aberrantly expressed in myeloproliferative neoplasms and suppresses hematopoietic cell growth and differentiation. Leukemia 27:344-52 (2013) doi:10.1038/leu.2012.224
